A KEGG ortholog group

[Reactions catalysed]
* Dolichyl phosphate D-mannose + G00006 <=> Dolichyl phosphate + G10595 (R06258)

[Pathways]
* N-Glycan biosynthesis (map00510)
* Various types of N-glycan biosynthesis (map00513)
* Metabolic pathways (map01100)

[Modules]
* N-glycan precursor biosynthesis (M00055)

[Diseases]
* Congenital disorders of glycosylation type I (H00118)

[Functional classification]
* KEGG Orthology (KO) > Brite Hierarchies > Protein families: metabolism > Glycosyltransferases
* Enzymes > 2. Transferases > 2.4  Glycosyltransferases > 2.4.1  Hexosyltransferases > 2.4.1.258  dolichyl-P-Man:Man5GlcNAc2-PP-dolichol alpha-1,3-mannosyltransferase
* Glycosyltransferases > N-Glycan biosynthesis > Dol-linked oligosaccharide
* Glycosyltransferase reactions [br08203.html] > Mannosyltransferase reactions

The ortholog described above: alpha-1,3-mannosyltransferase
KEGG ortholog K03845
Symbol: ALG3
EC: 2.4.1.258

[Genes in model organisms]
* Homo sapiens (human): ALG3
* Mus musculus (house mouse): Alg3
* Drosophila melanogaster (fruit fly): Alg3
* Caenorhabditis elegans (nematode): algn-3
* Saccharomyces cerevisiae (budding yeast): ALG3
* Arabidopsis thaliana (thale cress): ALG3
* Rattus norvegicus (rat): Alg3
* Danio rerio (zebrafish): alg3
* Schizosaccharomyces pombe (fission yeast): alg3
* Oryza sativa japonica (Japanese rice): 9266078

[Cross-references]
* GO: 0000033 0004584
* CAZy: GT58

[References]
* Henquet M et al. Identification of the gene encoding the alpha1,3-mannosyltransferase (ALG3) in Arabidopsis and characterization of downstream n-glycan processing. Plant Cell 20:1652-64 (2008) doi:10.1105/tpc.108.060731
